Recognition of fungal and bacterial pathogens and immunity response

Organism: Oryza sativa
Source: Plant Reactome R-OSA-9611432; GO: response to stress (GO:0006950)

To resist pathogen invasion, plants have evolved several mechanisms to recognize non-self or modified-self molecules using plasma membrane-associated receptor proteins (pattern recognition receptors; PRRs) that trigger cell signaling leading to reactive oxygen species (ROS) production, programmed cell death (PCD), and defense-related (PR) gene expression, and immunity. Upon plant microbe interactions, often the components of the microbial cell walls (e.g. fungal chitin, and/or bacterial peptidoglycan) serve as elicitors in plant innate immunity (PTI). In rice, CEBiP, a chitin elicitor binding protein (Akamatsu et al. 2013), and a lysin motif containing plasma membrane proteins LYP4 and PYP6 (Liu et al. 2012; Kouzai et al. 2014) act as the chitin receptor. LYP4 and LYP6 can also bind to peptidoglycan, an essential cell wall component of both Gram-positive and Gram-negative bacteria. Upon chitin binding, the CEBiP forms a homodimer, then forms signaling-active receptor complex with CERK1 receptor kinase in the plasma membrane (Akamatsu et al. 2013; Kouzai et al. 2014). The LYP4 and LYP6 receptor proteins also associate with CERK1 after binding to chitin or peptidoglycan (Liu et al. 2012). The activated receptor kinase protein CERK1 (in association with RacGEF1, a guanine nucleotide exchange factor) phosphorylates Rac1, a central component of the signaling pathway that integrates multiple biotic stress signals(Kouzai et al. 2014). The active, GTP-bound Rac1 (in the plasma membrane) then associates with the NADPH oxidases RBOHB to trigger ROS generation (Liu et al. 2015), which triggers expression of defense related genes and PCD leading to immunity (resistance) to pathogens. RBOHB is specifically activated in response to pathogen attack, while downregulated in response to submergence. In rice, Rac1 also directly interacts with rice blast NB-LRR R protein Pit and contributes to Pit-mediated ROS production and HR. Rac1-mediated immune signaling is negatively regulated by a RhoGAP protein SPIN6, the E3 ligase SPL11 by dephosphorylating Rac1:GTP into Rac1:GDP (Liu et al. 2015). Mutation in the Spin6 gene causes accumulation of ROS and PR proteins, i.e., PR1a, PR5 and PBZ1, that results in plant cell death and immunity (Liu et al. 2015). Recently, another receptor like kinase, SDS2, has been identified to positively regulate PCD and immunity in rice. SDS2 kinase activates two cytoplasmic kinases RLCK117 and RLCK118, which in turn activate RBOHB (Fan et al. 2018). In Arabidopsis ortholog(s) of CEBiP have not been identified and CERK1 is known to directly binds chitin. However, the homologs of LYP4 and LYP6 exist in Arabidopsis. Thus, Arabidopsis and rice (possibly other plants) differ in sensing microbial elicitor or same type of pattern recognition receptors can act differently in different species of plants.
Evidence (PubMed): 25658451, 23601108, 22872757, 18586868, 15377756, 24964058, 29576481

Part of: Responses to stimuli: biotic stimuli and stresses

Steps, following the curated links (steps without a link are placed after those that make their inputs):

(1) fungal pathogen recognition step1 by LYP4
LYP4 [plasma membrane] + chitin [extracellular region] => chitin:LYP4 [plasma membrane]
Where:
  chitin = complex of GlcNAc
  GlcNAc = aldehydo-N-acetyl-D-glucosamine
  chitin:LYP4 = complex of LYP4, chitin (from fungal pathogen)
  chitin (from fungal pathogen) = complex of GlcNAc
Followed by: step 2

(2) Fungal recognition step 2: LYP4:chitin activates CERK1
chitin:LYP4 + CERK1:RacGEF1 => chitin:LYP4:phospho-CERK1:RacGEF1
Location: plasma membrane
Where:
  CERK1:RacGEF1 = complex of RacGEF1 (Os01g0849100), CERK1
  chitin:LYP4:phospho-CERK1:RacGEF1 = complex of chitin:LYP4, phosphorylated-CERK1, RacGEF1 (Os01g0849100)
  phosphorylated-CERK1: with phosphorylated residue
Evidence (PubMed): 22872757
Followed by: step 3

(3) Fungal recognition by LYP4 step 3: activation of Rac1
GTP [cytosol] + Rac1GTPase:GDP [plasma membrane] => GDP [cytosol] + Rac1GTPase:GTP [plasma membrane]
Enzyme or catalyst: chitin:LYP4:phospho-CERK1:RacGEF1 [plasma membrane], guanyl-nucleotide exchange factor activity
LysM-containing proteins (receptors), pattern recognition receptors, capable of sensing bacterial peptidoglycan (PGN) and fungal chitin. But do not recognize lipopolysaccharide (LPS) . Functions in innate immunity. Functions as pattern recognition receptor (PRR), sensing bacterial peptidoglycan (PGN) and fungal chitin at the cell surface. Involved in resistance against the bacterial pathogen Xanthomonas oryzae pv. oryzae (Xoo) and the fungal pathogen Magnaporthe oryzae.
Where:
  Rac1GTPase:GDP = complex of RAC1, GDP
  Rac1GTPase:GTP = complex of RAC1
Evidence (PubMed): 22872757, 24964058
Followed by: step 15, step 17

(4) fungal pathogen recognition step1 by LYP6
LYP6 [plasma membrane] + chitin [extracellular region] => chitin:LYP6 [plasma membrane]
Where:
  chitin:LYP6 = complex of LYP6, chitin (from fungal pathogen)
Followed by: step 5

(5) Fungal recognition step 2: LYP6:chitin activates CERK1
CERK1:RacGEF1 + chitin:LYP6 => chitin:LYP6:phospho-CERK1:RacGEF1
Location: plasma membrane
Where:
  chitin:LYP6:phospho-CERK1:RacGEF1 = complex of chitin:LYP6, phosphorylated-CERK1, RacGEF1 (Os01g0849100)
Followed by: step 6

(6) Fungal recognition by LYP6 step 3: activation of Rac1
GTP [cytosol] + Rac1GTPase:GDP [plasma membrane] => GDP [cytosol] + Rac1GTPase:GTP [plasma membrane]
Enzyme or catalyst: chitin:LYP6:phospho-CERK1:RacGEF1 [plasma membrane], guanyl-nucleotide exchange factor activity
Evidence (PubMed): 22872757
Followed by: step 15, step 17

(7) Bacterial pathogen recognition by LYP4 step1
LYP4 [plasma membrane] + peptidoglycan [extracellular region] => peptidoglycan:LYP4 [plasma membrane]
LysM-containing proteins (receptors), pattern recognition receptors, capable of sensing bacterial peptidoglycan (PGN) and fungal chitin. But do not recognize lipopolysaccharide (LPS) . Functions in innate immunity. Functions as pattern recognition receptor (PRR), sensing bacterial peptidoglycan (PGN) and fungal chitin at the cell surface. Involved in resistance against the bacterial pathogen Xanthomonas oryzae pv. oryzae (Xoo) and the fungal pathogen Magnaporthe oryzae.
Where:
  peptidoglycan (as a complex) = complex of peptidoglycan
  peptidoglycan:LYP4 = complex of LYP4, Peptidoglycan (from bacterial pathogen)
  Peptidoglycan (from bacterial pathogen) = complex of peptidoglycan
Evidence (PubMed): 22872757, 24964058
Followed by: step 8

(8) Bacterial infection step 2: association of LYP4:peptidoglycan with CERK1 leading to CERK1 phosphorylation
CERK1:RacGEF1 + peptidoglycan:LYP4 => peptidoglycan:LYP4:Phospho-CERK1:RacGEF1:
Location: plasma membrane
Where:
  peptidoglycan:LYP4:Phospho-CERK1:RacGEF1: = complex of peptidoglycan:LYP4, phosphorylated-CERK1, RacGEF1 (Os01g0849100)
Followed by: step 9

(9) Bacterial pathogen recognition by LYP4 step 3: activation of Rac1
GTP [cytosol] + Rac1GTPase:GDP [plasma membrane] => GDP [cytosol] + Rac1GTPase:GTP [plasma membrane]
Enzyme or catalyst: peptidoglycan:LYP4:Phospho-CERK1:RacGEF1: [plasma membrane], guanyl-nucleotide exchange factor activity
LysM-containing proteins (receptors), pattern recognition receptors, capable of sensing bacterial peptidoglycan (PGN) and fungal chitin. But do not recognize lipopolysaccharide (LPS) . Functions in innate immunity. Functions as pattern recognition receptor (PRR), sensing bacterial peptidoglycan (PGN) and fungal chitin at the cell surface. Involved in resistance against the bacterial pathogen Xanthomonas oryzae pv. oryzae (Xoo) and the fungal pathogen Magnaporthe oryzae.
Evidence (PubMed): 22872757, 24964058
Followed by: step 15, step 17

(10) Bacterial pathogen recognition by LYP6 step1
LYP6 [plasma membrane] + peptidoglycan [extracellular region] => peptidoglycan:LYP6 [plasma membrane]
LysM-containing proteins (receptors), pattern recognition receptors, capable of sensing bacterial peptidoglycan (PGN) and fungal chitin. But do not recognize lipopolysaccharide (LPS) . Functions in innate immunity. Functions as pattern recognition receptor (PRR), sensing bacterial peptidoglycan (PGN) and fungal chitin at the cell surface. Involved in resistance against the bacterial pathogen Xanthomonas oryzae pv. oryzae (Xoo) and the fungal pathogen Magnaporthe oryzae.
Where:
  peptidoglycan:LYP6 = complex of LYP6, Peptidoglycan (from bacterial pathogen)
Evidence (PubMed): 22872757
Followed by: step 11

(11) Bacterial infection step 2: association of LYP6:peptidoglycan with CERK1 leading to phosphorylation of CERK1
CERK1:RacGEF1 + peptidoglycan:LYP6 => peptidoglycan:LYP6:phospho-CERK1:RacGEF1:
Location: plasma membrane
LysM-containing proteins (receptors), pattern recognition receptors, capable of sensing bacterial peptidoglycan (PGN) and fungal chitin. But do not recognize lipopolysaccharide (LPS) . Functions in innate immunity. Functions as pattern recognition receptor (PRR), sensing bacterial peptidoglycan (PGN) and fungal chitin at the cell surface. Involved in resistance against the bacterial pathogen Xanthomonas oryzae pv. oryzae (Xoo) and the fungal pathogen Magnaporthe oryzae.
Where:
  peptidoglycan:LYP6:phospho-CERK1:RacGEF1: = complex of peptidoglycan:LYP6, phosphorylated-CERK1, RacGEF1 (Os01g0849100)
Evidence (PubMed): 22872757, 24964058
Followed by: step 12

(12) Bacterial recognition by LYP6 step3:activation of Rac1 by LYP6:phospho-CERK1:RacGEF1
GTP [cytosol] + Rac1GTPase:GDP [plasma membrane] => GDP [cytosol] + Rac1GTPase:GTP [plasma membrane]
Enzyme or catalyst: peptidoglycan:LYP6:phospho-CERK1:RacGEF1: [plasma membrane], GTP-dependent protein kinase activity (EC 2.7.11)
LysM-containing proteins (receptors), pattern recognition receptors, capable of sensing bacterial peptidoglycan (PGN) and fungal chitin. But do not recognize lipopolysaccharide (LPS) . Functions in innate immunity. Functions as pattern recognition receptor (PRR), sensing bacterial peptidoglycan (PGN) and fungal chitin at the cell surface. Involved in resistance against the bacterial pathogen Xanthomonas oryzae pv. oryzae (Xoo) and the fungal pathogen Magnaporthe oryzae.
Evidence (PubMed): 22872757
Followed by: step 15, step 17

(13) fungal pathogen recognition step1 by CEBiP
2 CEBiP [plasma membrane] + chitin [extracellular region] => 2xCEBiP:Chitin [plasma membrane]
Where:
  2xCEBiP:Chitin = complex of 2 CEBiP, chitin (from fungal pathogen)
Followed by: step 14

(14) Fungal recognition Step 3: activation of Rac1 by Chitin: CEBiP:-phospho-CERK1:RacGEF1
GTP [cytosol] + 2 Rac1GTPase:GDP [plasma membrane] => GDP [cytosol] + Rac1GTPase:GTP [plasma membrane]
Enzyme or catalyst: Chitin:CEBiP:PhosCERK1:RacGEF1 [plasma membrane], guanyl-nucleotide exchange factor activity
Where:
  Chitin:CEBiP:PhosCERK1:RacGEF1 = complex of RacGEF1 (Os01g0849100), phosphorylated-CERK1, 2xCEBiP:Chitin
Followed by: step 15, step 17

(15) RBOHB generate superoxide in plasma membrane in response to biotic stress
O2 + NADPH => NADP+ + H+ + O2.-
Location: cytosol
Enzyme or catalyst: phosphorylated-RBOHB [plasma membrane], oxidoreductase activity, acting on NAD(P)H (EC 1.6)
Where:
  O2.- = superoxide
  phosphorylated-RBOHB: with phosphorylated residue
Evidence (PubMed): 23601108, 22872757, 28351990, 22528669

(16) dephosphorylation of Rac1:GTP
GDP [cytosol] + Rac1GTPase:GTP [plasma membrane] => GTP [cytosol] + Rac1GTPase:GDP [plasma membrane]
Activated by: SPIN6 (Os07g0658300) [nucleoplasm]
SPL11 participates in biotic stress response and immunity pathway by mediating ubiquitination and subsequent proteasomal degradation of SPIN6. In addition, SPL11 participates in flowering time control by mediating ubiquitination and subsequent proteasomal degradation of SPIN1.
Evidence (PubMed): 15377756

(17) phosphorylation of RBOHB in response to pathogens
RBOHB => phosphorylated-RBOHB
Location: plasma membrane
Enzyme or catalyst: Rac1GTPase:GTP, GTP-dependent protein kinase activity (EC 2.7.11)
Evidence (PubMed): 28351990, 22528669, 29576481, 22872757

(18) Fungal recognition step 2: CEBiP:chitin activates CERK1
CERK1:RacGEF1 + 2xCEBiP:Chitin => Chitin:CEBiP:PhosCERK1:RacGEF1
Location: plasma membrane

(19) phosphorylation of SPL11
SPL11 => phosphorylated-SPL11
Location: nucleoplasm
Enzyme or catalyst: SPIN6 (Os07g0658300), protein kinase activity
Where:
  phosphorylated-SPL11: with phosphorylated residue
Evidence (PubMed): 15377756

(20) ubiquitination of SPIN6
SPIN6 (Os07g0658300) => SPIN6 ubi (Os07g0658300)
Location: nucleoplasm
Enzyme or catalyst: phosphorylated-SPL11, ubiquitin-ubiquitin ligase activity
Where:
  SPIN6 ubi (Os07g0658300): with ubiquitinylated lysine
Evidence (PubMed): 15377756

(21) ubiquitination of SDS2
phosphorylated-SDS2 (Os01g0783800) [plasma membrane] => ubiquitinated-SDS2 (Os01g0783800) [cytosol]
Enzyme or catalyst: phosphorylated-SPL11 [plasma membrane], ubiquitin protein ligase activity
Where:
  phosphorylated-SDS2 (Os01g0783800): with phosphorylated residue
  ubiquitinated-SDS2 (Os01g0783800): with ubiquitinylated lysine
Evidence (PubMed): 15377756, 29576481

(22) phosphorylation of RLCK176
RLCK176 => phosphorylated-RLCK176
Location: cytosol
Enzyme or catalyst: phosphorylated-SDS2 (Os01g0783800) [plasma membrane], protein kinase activity
Where:
  phosphorylated-RLCK176: with phosphorylated residue

(23) phosphorylation of RBOHB by SDS2 complex
RBOHB => phosphorylated-RBOHB
Location: plasma membrane
Enzyme or catalyst: phosphorylated-RLCK176 [cytosol], protein kinase activity
SDS2 is a SD-1 RLK protein that promotes ROS generation and immunity in rice. SDS2 present only in monocots, but not in dicots. It phosphoralates many proteins including RBOHB which in turn catalyzes production of superoxide (ROS).
Evidence (PubMed): 29576481

(24) Superoxide dismutase cytosol
H+ + O2.- => O2 + H2O2
Location: cytosol
Enzyme or catalyst: SOD/SODCC, superoxide dismutase copper chaperone activity
superoxide dismutase catalyzes the reduction of superoxide
Where:
  SOD/SODCC = any of copper/zinc superoxide dismutase (SODCC2), copper/zinc superoxide dismutase (SODCC1)
Follows, from another pathway: RBOHs generate superoxide from oxygen in plasma membrane (in Generation of superoxide radicals)
Leads on, in another pathway, to: Catalase cytosol (in Removal of superoxide radicals)

(25) phosphorylation of RLCK118
RLCK118 (Os03g0821900) => phosphorylated-RLCK118 (Os03g0821900)
Location: cytosol
Enzyme or catalyst: phosphorylated-SDS2 (Os01g0783800) [plasma membrane], protein kinase activity
Where:
  phosphorylated-RLCK118 (Os03g0821900): with phosphorylated residue

Participating genes (14): CEBIP, CERK1, LYP4, LYP6, Os01g0783800, Os01g0849100, Os03g0821900, Os07g0658300, RAC1, RBOHB, RLCK176, SODCC1, SODCC2, SPL11